Pathway figure: Identification of Methylation-Regulated Differentially Expressed Genes and Related Pathways in Hepatocellular Carcinoma: A Study Based on TCGA Database and Bioinformatics Analysis
Paper: Identification of Methylation-Regulated Differentially Expressed Genes and Related Pathways in Hepatocellular Carcinoma: A Study Based on TCGA Database and Bioinformatics Analysis. Yu Liang, et al. Front Oncol. 2021;11:636093. PMC8209385, F5
Automatic matches of the figure's words to Homo sapiens gene names (unchecked): OXT, HTR7, SFRP5, MAF, MLF1, GNB4, PTGER4, IFITM1, CCNE2, MTOR, FZD8, IRF4, GATA3, KLF4, RAC2, TBX21, SNAI1, MMP2, ID4, TGFB3, GSTM1, LAMA2, THBD, HBA1, CR1

Caption: KEGG pathway enrichment network diagram for MeDEGs. MeDEGs and enrichment pathways constitute a regulatory network. The larger the pathway circle, the more genes were enriched.
